lupeol
Rattus norvegicus, Comparative Toxicogenomics Database, MeSH C010480

Lupeol binds to protein:
- Gsk3b (PMID 18222664)

Interactions in context:
- lupeol inhibits the reaction [COL2A1 results in increased expression of AKT1 protein] (PMID 35446470)
- lupeol inhibits the reaction [COL2A1 results in increased activity of ALOX5 protein] (PMID 35446470)
- lupeol inhibits the reaction [COL2A1 results in decreased expression of BAX protein] (PMID 35446470)
- lupeol inhibits the reaction [COL2A1 results in increased expression of BCL2 protein] (PMID 35446470)
- lupeol inhibits the reaction [COL2A1 results in decreased expression of CASP3 protein] (PMID 35446470)
- lupeol inhibits the reaction [COL2A1 results in decreased expression of CASP9 protein] (PMID 35446470)
- lupeol inhibits the reaction [[Cholesterol co-treated with Cholic Acid] results in decreased activity of CAT protein] (PMID 16933029)
- lupeol inhibits the reaction [Sodium Selenite results in decreased activity of CAT protein] (PMID 26697995)
- lupeol inhibits the reaction [COL2A1 protein results in increased secretion of Dinoprostone] (PMID 35446470)
- lupeol inhibits the reaction [COL2A1 protein results in increased secretion of IL6 protein] (PMID 35446470)
- lupeol inhibits the reaction [COL2A1 protein results in increased secretion of TNF protein] (PMID 35446470)
- lupeol inhibits the reaction [COL2A1 results in increased activity of MPO protein] (PMID 35446470)
- lupeol inhibits the reaction [COL2A1 results in increased activity of PTGS2 protein] (PMID 35446470)
- lupeol inhibits the reaction [COL2A1 results in increased secretion of CP protein] (PMID 35446470)
- lupeol inhibits the reaction [COL2A1 results in increased secretion of CRP protein] (PMID 35446470)
- lupeol inhibits the reaction [Sodium Selenite results in decreased activity of GSR protein] (PMID 26697995)
- lupeol inhibits the reaction [[Butylhydroxybutylnitrosamine co-treated with Cacodylic Acid] results in increased expression of NUMA1 protein] (PMID 26251508)
- lupeol inhibits the reaction [[Butylhydroxybutylnitrosamine co-treated with Cacodylic Acid] results in decreased expression of PTEN protein] (PMID 26251508)
- lupeol inhibits the reaction [[Butylhydroxybutylnitrosamine co-treated with Cacodylic Acid] results in increased expression of PTGS2 protein] (PMID 26251508)
- lupeol inhibits the reaction [[Butylhydroxybutylnitrosamine co-treated with Cacodylic Acid] results in increased phosphorylation of RELA protein] (PMID 26251508)
- lupeol inhibits the reaction [[Butylhydroxybutylnitrosamine co-treated with Cacodylic Acid] results in increased expression of TNF protein] (PMID 26251508)

Effects on cell and tissue processes:
- lupeol inhibits the reaction [Sodium Selenite results in decreased glutathione peroxidase activity], in Lens, Crystalline (PMID 26697995)
- lupeol inhibits the reaction [Sodium Selenite results in decreased glutathione transferase activity], in Lens, Crystalline (PMID 26697995)
- lupeol inhibits the reaction [Sodium Selenite results in increased lipid catabolic process], in Lens, Crystalline (PMID 26697995)
- lupeol inhibits the reaction [Sodium Selenite results in decreased superoxide dismutase activity], in Lens, Crystalline (PMID 26697995)
